MNXR162830: Triacylglycerol acylhydrolase (16:1(9Z)/20:5(5Z,8Z,11Z,14Z,17Z)/16:3(6Z,9Z,12Z))

Reaction: 1,2-Diacyl-sn-glycerol(16:1(9Z)/20:5(5Z,8Z,11Z,14Z,17Z)) (MNXM1091529) + (6Z,9Z,12Z)-hexadecatrienoate (C16:3) (MNXM1093122) = Triacylglycerol (16:1(9Z)/20:5(5Z,8Z,11Z,14Z,17Z)/16:3(6Z,9Z,12Z)) (MNXM1094204) + H2O (WATER)
Not balanced or not checked.
Compounds:
- 1,2-Diacyl-sn-glycerol(16:1(9Z)/20:5(5Z,8Z,11Z,14Z,17Z)) (MNXM1091529; biggM:12dgr1619Z205n3)
- (6Z,9Z,12Z)-hexadecatrienoate (C16:3) (MNXM1093122; biggM:hd6912ea)
- Triacylglycerol (16:1(9Z)/20:5(5Z,8Z,11Z,14Z,17Z)/16:3(6Z,9Z,12Z)) (MNXM1094204; biggM:tag1619Z205n3163n4)
- H2O (WATER; mnx:WATER), H2O, charge 0, SMILES [H]O[H]

The same reaction in each source database:
- BiGG TAGAH_HDE_EPA_HDTE_c (Triacylglycerol acylhydrolase (16:1(9Z)/20:5(5Z,8Z,11Z,14Z,17Z)/16:3(6Z,9Z,12Z))): H+ + (6Z,9Z,12Z)-hexadecatrienoate (C16:3) + 1,2-Diacyl-sn-glycerol(16:1(9Z)/20:5(5Z,8Z,11Z,14Z,17Z)) = H2O H2O + Triacylglycerol (16:1(9Z)/20:5(5Z,8Z,11Z,14Z,17Z)/16:3(6Z,9Z,12Z))
